Reaction: NADH + an oxidized ferredoxin [iron-sulfur] cluster = a reduced ferredoxin [iron-sulfur] cluster + NAD(+)
Not balanced or not checked.
Compounds:
- NADH (MNXM10; chebi:57945), C21H27N7O14P2, charge -2, SMILES NC(=O)C1=CN([C@@H]2O[C@H](COP(=O)([O-])OP(=O)([O-])OC[C@H]3O[C@@H](N4C=NC5=C4N=CN=C5N)[C@H](O)[C@@H]3O)[C@@H](O)[C@H]2O)C=CC1
- an oxidized ferredoxin [iron-sulfur] cluster (MNXM178; metacycM:Oxidized-ferredoxins), Fe2S2*8, charge 2, SMILES [*][*][Fe+3]1([*][*])[S-2][Fe+3]([*][*])([*][*])[S-2]1
- a reduced ferredoxin [iron-sulfur] cluster (MNXM169; metacycM:Reduced-ferredoxins), Fe2S2*8, charge 1, SMILES [*][*][Fe+2]1([*][*])[S-2][Fe+3]([*][*])([*][*])[S-2]1
- NAD(+) (MNXM8; chebi:57540), C21H26N7O14P2, charge -1, SMILES NC(=O)C1=CC=C[N+]([C@@H]2O[C@H](COP(=O)([O-])OP(=O)([O-])OC[C@H]3O[C@@H](N4C=NC5=C4N=CN=C5N)[C@H](O)[C@@H]3O)[C@@H](O)[C@H]2O)=C1

The same reaction in each source database:
- BiGG: Nicotinamide adenine dinucleotide - reduced + Oxidized ferredoxin = H+ + Nicotinamide adenine dinucleotide + Reduced ferredoxin
- ModelSEED: NAD + H+ + Reducedferredoxin = NADH + Oxidizedferredoxin

Names: Ferredoxin:NAD oxidoreductase; R05875; R_R05875_p; ferredoxin--NAD(+) reductase
EC numbers: 1.18.1.3 (ferredoxin--NAD(+) reductase)
Source identifiers: BiGG FNRR, ModelSEED rxn06990, ModelSEED rxn31333
MetaNetX MNXR135443
